ATP:L-fuculose 1-phosphotransferase
KEGG reaction R03241

Equation:
ATP + L-Fuculose <=> ADP + L-Fuculose 1-phosphate

Compounds:
  ATP (C00002, C10H16N5O13P3)
  ADP (C00008, C10H15N5O10P2)
  L-Fuculose 1-phosphate (C01099, C6H13O8P)
  L-Fuculose (C01721, C6H12O5)

Substrate-product pairs:
  ATP / ADP (RC00002)
  L-Fuculose 1-phosphate / L-Fuculose (RC00017)

Pathways:
  Fructose and mannose metabolism (map00051)
  Metabolic pathways (map01100)
  Microbial metabolism in diverse environments (map01120)

Enzymes:
  L-fuculokinase (EC 2.7.1.51)

Orthologs:
  L-fuculokinase (fucK, K00879): E. coli fucK

Cross-references:
  RHEA: 12379
